Caption: “Biosynthesis of antibiotics” pathway. (A) Biosynthesis of penicillin and cephalosporin. (B) Carbapenem biosynthesis.
Paper: Integrative proteomic and physiological analyses of the molecular response to dessication-stress in Auricularia fibrillifera. Hao Guo, et al. Front Plant Sci. 2022;13:995810. PMC9532602, F6
Pathway figure: Integrative proteomic and physiological analyses of the molecular response to dessication-stress in Auricularia fibrillifera
